# Ceanothine B
KEGG compound C10001

## Properties
* Formula: C29H36N4O4
* Exact mass: 504.2737
* Mol weight: 504.62

## Cross-references
* CAS: 19471-43-3
* PubChem: 12187
* ChEBI: 3476
* KNApSAcK: C00001996
* J-GLOBAL: J2.771.469B
